Anxa1, annexin A1 (Mus musculus)

Lipid-related gene in the LIPID MAPS Proteome Database (LMP002204). Gene ID 16952. UniProt P10107.

Synonyms: Anx-1; Anx-A1; C430014K04Rik; Lpc-1; Lpc1
Alternate names: annexin A1; p35; annexin I; annexin-1; calpactin-2; calpactin II; lipocortin 1; lipocortin I; chromobindin-9; phospholipase A2 inhibitory protein
Map Location: 19 B 19 13.83 cM
Function: Calcium/phospholipid-binding protein which promotes membrane fusion and is involved in exocytosis. This protein regulates phospholipase A2 activity. It seems to bind from two to four calcium ions with high affinity.
Ptm: Phosphorylated by protein kinase C, epidermal growth factor receptor/kinase and TRPM7. Phosphorylation results in loss of the inhibitory activity (By similarity). {ECO:0000250}.
Similarity: Belongs to the annexin family. {ECO:0000305}.
Similarity: Contains 4 annexin repeats. {ECO:0000305}.
Subcellular Location: Nucleus {ECO:0000250}. Cytoplasm {ECO:0000250}. Cell projection, cilium {ECO:0000250}. Basolateral cell membrane {ECO:0000250}. Note=Found in the cilium, nucleus and basolateral cell membrane of ciliated cells in the tracheal endothelium. Found in the cytoplasm of type II pneumocytes and alveolar macrophages. {ECO:0000250}.
Subunit: Homodimer in placenta (20%); linked by transglutamylation. Interacts with DYSF. {ECO:0000269 PubMed:14506282}.
Reactome pathways: Formyl peptide receptors bind formyl peptides and many other ligands; G alpha (i) signalling events
GO function: calcium-dependent phospholipid binding (IEA); calcium ion binding (IEA); phospholipase A2 inhibitor activity (IEA); structural molecule activity (IEA)
GO process: alpha-beta T cell differentiation (IMP); arachidonic acid secretion (IMP); cell surface receptor signaling pathway (IEA); cellular response to glucocorticoid stimulus (IEA); cellular response to hydrogen peroxide (IEA); endocrine pancreas development (IEA); estrous cycle phase (IEA); gliogenesis (IEA); hepatocyte differentiation (IEA); insulin secretion (IEA); keratinocyte differentiation (IEA); negative regulation of acute inflammatory response (IEA); negative regulation of apoptotic process (IEA); negative regulation of interleukin-8 secretion (IEA); neutrophil clearance (IEA); neutrophil homeostasis (IMP); peptide cross-linking (IEA); positive regulation of G1/S transition of mitotic cell cycle (IMP); positive regulation of neutrophil apoptotic process (IMP); positive regulation of prostaglandin biosynthetic process (IEA); positive regulation of vesicle fusion (IEA); regulation of cell proliferation (IMP); response to drug (IEA); response to estradiol (IEA); response to interleukin-1 (IEA); response to peptide hormone (IEA); response to X-ray (IEA); signal transduction (IMP)
GO component: cell surface (IEA); cilium (IEA); cornified envelope (IEA); extracellular space (IEA); extracellular vesicular exosome (IEA); mitochondrial membrane (IEA); nucleus (IEA); protein complex (IEA); sarcolemma (IDA)
Domains: Annexin; Annexin repeat, conserved site; Annexin, type I; Annexin_repeat